Cry1-Per2 complex
Organism: Mus musculus
Complex Portal accession: CPX-3209
Assembly: Heterodimer

Gradually accumulates in the nucleus to negatively regulate CLOCK-BMAL (CPX-3225, CPX-3228) -dependent transactivation of genes in a delayed negative feedback mechanism which generates circadian rhythms. Phosphorylation of PER2 by CSNK1D/CSNK1E (Q9DC28/Q9JMK2) effects stability and nuclear localisation of the complex. Phosphorylation of CRY1 Ser-71 stimulates the direct binding of FBXL3 (Q8C4V4), targeting it for ubiquitin-mediated degradation.

Properties: PER2 winds around the α-helical domain of CRY1. The complex is stabilized by 4 interfaces and a zinc ion. The coordinated zinc ion structurally facilitates the reduction of a CRY1 disulfide bridge which may enhance the flexibility of the CRY1 C-terminal domain and thus PER2 binding. May also bind FAD.

Gene Ontology: Cry-Per complex (GO:1990512); circadian regulation of gene expression (GO:0032922); negative regulation of transcription, DNA-templated (GO:0045892); negative regulation of circadian rhythm (GO:0042754)

Components:
zinc(2+) (CHEBI:29105), 1 copy
Per2 (Period circadian protein homolog 2, UniProt O54943), 1 copy
Cry1 (Cryptochrome-1, UniProt P97784), 1 copy

PDB structures: 4ct0
Evidence: physical interaction evidence used in manual assertion (ECO:0000353); intact:EBI-9692690
References: PMID 23887727, PMID 24855952